One lipid class (a kind of N-acetyl-beta-D-galactosaminyl-(1->4)-[N-acetyl-alpha-neuraminosyl-(2->3)]-beta-D-galactosyl-(1->3)-N-acetyl-beta-D-galactosaminyl-(1->4)-[alpha-N-glycoloylneuraminosyl-(2->3)]-beta-D-galactosyl-(1->4)-beta-D-glucosyl-(11')-ceramide(2-)), from SwissLipids.
SMILES: [C@@]1(O[C@H]2[C@H]([C@H](O[C@H]([C@@H]2O)O[C@@H]3[C@H](O[C@@H](OC[C@@H]([C@@H](/C=C/CCCCCCCCCCCCCCC)O)NC(=O)*)[C@@H]([C@H]3O)O)CO)CO)O[C@H]4[C@@H]([C@H]([C@@H](O)[C@H](O4)CO)O[C@@H]5O[C@@H]([C@@H]([C@@H]([C@H]5O)O[C@]6(O[C@]([C@@H]([C@H](C6)O)NC(C)=O)([C@@H]([C@@H](CO)O)O)[H])C([O-])=O)O[C@H]7[C@@H]([C@H]([C@@H](O)[C@H](O7)CO)O)NC(C)=O)CO)NC(C)=O)(O[C@]([C@H](NC(=O)CO)[C@H](C1)O)([C@@H]([C@H](O)CO)O)[H])C([O-])=O

Name of this entry: Ganglioside GalNAc-GD1a(NeuAc/NeuGc)(d20:1(4E)).